IMP biosynthesis via de novo pathway in Rickettsia rickettsii (strain Sheila Smith)

Class: Purine metabolism

Sub-pathway: 5-amino-1-(5-phospho-D-ribosyl)imidazole-4-carboxamide from 5-amino-1-(5-phospho-D-ribosyl)imidazole-4-carboxylate
Step 1 of 2: Phosphoribosylaminoimidazole-succinocarboxamide synthase, gene purC (A1G_01680), UniProt A8GR81, EC 6.3.2.6
  5-amino-1-(5-phospho-D-ribosyl)imidazole-4-carboxylate + L-aspartate + ATP = (2S)-2-[5-amino-1-(5-phospho-beta-D-ribosyl)imidazole-4-carboxamido]succinate + ADP + phosphate + 2 H(+) [RHEA:22628]
  Evidence for the pathway: by sequence model
